MNXR116801: RXN-11247.c

Reaction: 5,6-Dihydroxy-7-phenyl-1H-phenalen-1-one (MNXM12071) = 1-phenyl-7-(3,4-dihydroxyphenyl)-hepta-1,3-dien-5-one (MNXM7998)
Not balanced or not checked.

The same reaction in each source database:
- MetaCyc RXN-11247: 1-phenyl-7-(3,4-dihydroxyphenyl)-hepta-1,3-dien-5-one => lachnanthocarpone
- ModelSEED rxn21574 (RXN-11247.c): 1-phenyl-7-(3,4-dihydroxyphenyl)-hepta-1,3-dien-5-one = 6 H+ + 1H-phenalen-1-one, 2,6-dihydroxy-9-phenyl-
